A KEGG ortholog group

Functional classification:
  KEGG Orthology (KO) > Brite Hierarchies > Protein families: signaling and cellular processes > Lectins
  Lectins > S-type lectins (Galectins)

This ortholog is galectin-7.
KEGG ortholog K10092
Symbol: LGALS7

Genes in model organisms:
  Homo sapiens (human): LGALS7, LGALS7B
  Mus musculus (house mouse): Lgals7
  Rattus norvegicus (rat): Lgals7

References:
  Kuwabara I et al. Galectin-7 (PIG1) exhibits pro-apoptotic function through JNK activation and mitochondrial cytochrome c release. J Biol Chem 277:3487-97 (2002) doi:10.1074/jbc.M109360200
